MAP3K1: pathway-derived functional interactions
Reactome functional interaction network. Organism: Homo sapiens.

MAP3K1 acts on [activation, catalysis, same complex, same reaction] CHUK.
MAP3K1 acts on [activation, catalysis] IKBKB, IKBKG, MAP2K4, MAP2K7, MAPK8.
MAP3K1 acts on [activation] CSNK1A1, MAP2K1, MAP2K2, MAP2K3, MAP2K6, MAPK11, MAPK14, NFATC3, RELA, SMAD2.
MAP3K1 acts on and is acted on by [activation] CDK4.
MAP3K1 is acted on by [activation, catalysis] RAC1.
MAP3K1 is acted on by [activation, same complex, shared input] CD40, TRAF2, TRAF6.
MAP3K1 is acted on by [activation, same complex] MAP4K4.
MAP3K1 is acted on by [activation] CASP3, CASP7, CD40 LIGAND, CDC42, CRK, CRKL, DAPP1, DBNL, ECSIT, FADD, GCK, GRAP2, IFNG, IFNGR1, IL1A, IL1R1, IRAK1, ITGAV, ITGB3, JAK1, JAK2, LAT, LCP2, LTA, MAP3K11, MAP3K7, MAP4K1, MAP4K2, MAP4K3, MAP4K5, MYD88, NRK, PAK1, PAK2, RIPK1, SP1, SPP1, TANK, TNFRSF10A, TNFRSF10B, TNFRSF1A, TNFRSF1B, TNFSF10, TNIK, TRADD, TRAF1, TRAF3.
MAP3K1 is functionally linked, without direction, to [predicted, same reaction] MAPK3.
MAP3K1 is functionally linked, without direction, to [same complex, shared input] CD40LG, IFIH1, MAVS, RIGI, RNF135, TRIM25, TRIM4.
MAP3K1 is functionally linked, without direction, to [same reaction] HRAS.